CHURC1
Organism: Homo sapiens
Identifier: Q8WUH1
Protein name: Protein Churchill

Regulation collected from pathway and interaction resources:
1. FOXP3 (Forkhead box protein P3) regulates transcription of CHURC1 [HTRIdb; PMID 20554955]

Intercellular roles and location: intracellular